3-deoxy-8-phosphooctulonate synthase
EC 2.5.1.55
Class: Transferases > Transferring alkyl or aryl groups, other than methyl groups > Transferring alkyl or aryl groups, other than methyl groups (only sub-subclass identified to date)
Systematic name: phosphoenolpyruvate:D-arabinose-5-phosphate C-(1-carboxyvinyl)transferase (phosphate-hydrolysing, 2-carboxy-2-oxoethyl-forming)
Also called: 2-dehydro-3-deoxy-D-octonate-8-phosphate D-arabinose-5-phosphate-lyase (pyruvate-phosphorylating); 2-dehydro-3-deoxy-phosphooctonate aldolase; 2-keto-3-deoxy-8-phosphooctonic synthetase; 3-deoxy-D-manno-octulosonate-8-phosphate synthase; 3-deoxy-D-mannooctulosonate-8-phosphate synthetase; 3-deoxyoctulosonic 8-phosphate synthetase; KDOP synthase; phospho-2-keto-3-deoxyoctonate aldolase

## Reaction
* phosphoenolpyruvate + D-arabinose 5-phosphate + H2O = 3-deoxy-D-manno-octulosonate 8-phosphate + phosphate

## Reactions in KEGG
* 3-Deoxy-D-manno-octulosonate 8-phosphate + Orthophosphate <=> Phosphoenolpyruvate + D-Arabinose 5-phosphate + H2O (R03254)

## Substrates
* phosphoenolpyruvate; D-arabinose 5-phosphate; H2O

## Products
* 3-deoxy-D-manno-octulosonate 8-phosphate; phosphate

## Pathways
* O-Antigen nucleotide sugar biosynthesis (map00541)
* Metabolic pathways (map01100)

## Orthologs
* 2-dehydro-3-deoxyphosphooctonate aldolase (KDO 8-P synthase) (kdsA, K01627): Arabidopsis ATKDSA2, AtkdsA1; E. coli kdsA

## History
* EC 2.5.1.55 created 1965 as EC 4.1.2.16, transferred 2002 to EC 2.5.1.55

## References
* LEVIN DH and RACKER E. Condensation of arabinose 5-phosphate and phosphorylenol pyruvate by 2-keto-3-deoxy-8-phosphooctonic acid synthetase. J Biol Chem 234:2532-9 (1959) PMID:14416200
* Krosky DJ et al. Helicobacter pylori 3-deoxy-D-manno-octulosonate-8-phosphate (KDO-8-P) synthase is a zinc-metalloenzyme. Biochim Biophys Acta 1594:297-306 (2002) PMID:11904225
* Asojo O et al. Crystal structures of KDOP synthase in its binary complexes with the substrate phosphoenolpyruvate and with a mechanism-based inhibitor. Biochemistry 40:6326-34 (2001) PMID:11371194
